MNXR200292: reaction in the MetaNetX namespace

Reaction: salicyl benzoate (MNXM1560015) + an oxidized flavin (MNXM729100) + H2O (WATER) = benzyl benzoate (MNXM3922) + a reduced flavin (MNXM728238) + O2 (MNXM735438)
Not balanced or not checked.
Compounds:
- salicyl benzoate (MNXM1560015; metacycM:CPD-26326), C14H12O3, charge 0, SMILES O=C(OCC1=CC=CC=C1O)C1=CC=CC=C1
- an oxidized flavin (MNXM729100; chebi:60531), C12H8N4O2*, charge -1, SMILES [*]N1C2=CC(C)=C(C)C=C2N=C2C(=O)[N-]C(=O)N=C21
- H2O (WATER; mnx:WATER), H2O, charge 0, SMILES [H]O[H]
- benzyl benzoate (MNXM3922; chebi:41237), C14H12O2, charge 0, SMILES O=C(OCC1=CC=CC=C1)C1=CC=CC=C1
- a reduced flavin (MNXM728238; chebi:62787), C12H11N4O2*, charge 0, SMILES [*]N1C2=CC(C)=C(C)C=C2NC2=C1NC(=O)NC2=O
- O2 (MNXM735438; chebi:15379), O2, charge 0, SMILES O=O
EC numbers: 1.14.14

The same reaction in each source database:
- MetaCyc RXN-23790: benzyl benzoate + a reduced [NADPH-hemoprotein reductase] + dioxygen => salicyl benzoate + an oxidized [NADPH-hemoprotein reductase] + H2O
